Reaction: N,N-Dimethyl-4-nitrosoaniline + 3-Butene-1,2-diol <-> Unknown + 4-(Hydroxylamino)-N,N-dimethylaniline (SABIO-RK)

Rhodococcus erythropolis: NDMA-dependent alcohol dehydrogenase (EC 1.1.99.36), P81747. Source: Nicotinoprotein (NADH-containing) alcohol dehydrogenase from Rhodococcus erythropolis DSM 1069: an efficient catalyst for coenzyme-independent oxidation of a broad spectrum of alcohols and the interconversion of alcohols and aldehydes (PMID 10784035).
  - 3-Butene-1,2-diol + N,N-Dimethyl-4-nitrosoaniline => Unknown + 4-(Hydroxylamino)-N,N-dimethylaniline; rate law Allosteric feedback inhibition; pH 9, 20 °C; Ki(3-Butene-1,2-diol) 0.388 M, concentration(3-Butene-1,2-diol) 1e-06 to 0.2 M, Vmax/Km(3-Butene-1,2-diol) 3.167 s^-1 g^-1, Vmax 2.667e-05 mol s^-1 g^-1, Km(3-Butene-1,2-diol) 0.0083 M, concentration(N,N-Dimethyl-4-nitrosoaniline) 2.8e-05 M